Amh (MGI:MGI:88006)
GO-CAM causal activity model. Organism: Mus musculus.

Annotated activities:
- Amh acts causally upstream of or within urogenital system development [sequence orthology: GO_REF:0000008]
- Amh has transforming growth factor beta receptor binding [sequence orthology: GO_REF:0000008]
Other statements:
- Amh (located in cytoplasm (part of mesenchymal stem cell; part of gonadal mesenchyme)) [direct assay: PMID 15789443]
- Amh (located in cytoplasm (part of primary sex cord)) [direct assay: PMID 16207837]
- Amh (located in extracellular region) [sequence orthology: GO_REF:0000008]